Source: MetaCyc pathway diagram

Processes:
1. H2O + NAD+ => 2 H+ + AMP + NMN
   catalysed by: NADH pyrophosphatase 1; PnuE [outer membrane-bounded periplasmic space]; NAD pyrophosphatase; NadN [outer membrane-bounded periplasmic space] (inhibited by ADP [outer membrane-bounded periplasmic space], AMP [outer membrane-bounded periplasmic space])
2. NMN + H2O => nicotinamide + H+ + D-ribofuranose 5-phosphate
   catalysed by: NMN nucleosidase
3. nicotinamide + H2O => ammonium + nicotinate
   catalysed by: PncA (inhibited by NAD+); nicotinamidase; PNC1 (inhibited by ADP-D-ribose, NAD+, NMN, ADP); AmdA
4. PRPP + H2O + nicotinate + ATP => NaMN + ADP + phosphate + diphosphate
   catalysed by: PncB; nicotinate phosphoribosyltransferase (needs or is activated by ATP); nicotinate phosphoribosyl transferase
5. ATP + NaMN + H+ => diphosphate + nicotinate adenine dinucleotide
   catalysed by: nicotinate mononucleotide adenylyltransferase; NadD (needs or is activated by K+, Mg2+); PNAT-3; nicotinamide mononucleotide adenylyltransferase 1; nicotinamide mononucleotide adenylyltransferase [multifunctional]; nicotinate nucleotide adenylyltransferase (needs or is activated by Ni2+) (inhibited by Hg2+); nicotinamide mononucleotide adenylyltransferase 2
6. H2O + nicotinate adenine dinucleotide + ATP + gln => NAD+ + glu + AMP + diphosphate + H+
   catalysed by: glutamine-dependent NAD synthase; NadE; NAD synthetase (glutamine dependent); glutamine-dependent NAD(+) synthetase

The pathway described above is: NAD salvage pathway I (PNC VI cycle)

Identifier: PYRIDNUCSAL-PWY
